CLB1 (SGD:S000003340)
Organism: Saccharomyces cerevisiae S288C
Type: Gene Ontology causal activity model

Annotated activities:
- CLB1 has cyclin-dependent protein serine/threonine kinase regulator activity [mutant phenotype: PMID 1849458]
- CLB1 acts in mitotic spindle organization [mutant phenotype: PMID 1427070]
- CLB1 acts in G2/M transition of mitotic cell cycle [mutant phenotype: PMID 1427070]
- CLB1 acts in positive regulation of mitotic spindle pole body separation [genetic interaction: PMID 1387566]
- CLB1 acts in G2/MI transition of meiotic cell cycle [mutant phenotype: PMID 8455600]
- CLB1 acts in regulation of meiosis I [genetic interaction: PMID 24223874]
Other statements:
- CLB1 (located in cytoplasm) [direct assay: PMID 12972503]
- CLB1 (located in nucleus) [direct assay: PMID 12972503]
- CLB1 (located in nucleus) [direct assay: PMID 24223874]
- CLB1 (part of cyclin-dependent protein kinase holoenzyme complex) [mutant phenotype: PMID 1849458]